Kinetic measurements of one enzymatic reaction
Arabidopsis thaliana: glycine hydroxymethyltransferase (EC 2.1.2.1), SHM3 (Q94JQ3). Source: One-carbon metabolism in plants: characterization of a plastid serine hydroxymethyltransferase (PMID 20518745).
  - forward direction; inhibited by 5-Methyltetrahydrofolate; rate law Mixed partial inhibition; recombinant; pH 8.5, 30 °C; concentration(Tetrahydropteroyl hexa-L-glutamate) 2e-06 to 4e-06 M, Ki(5-Methyltetrahydrofolate) 4.969e-05 ± 1.655e-05 M, concentration(L-Serine) 0.0025 M, concentration(5-Methyltetrahydrofolate) 5e-07 to 0.0002 M
  - forward direction; inhibited by 5-Methyltetrahydropteroyl penta-L-glutamate; rate law Mixed inhibition; recombinant; pH 8.5, 30 °C; Ki(5-Methyltetrahydropteroyl penta-L-glutamate) 5.9e-07 ± 2e-07 M, concentration(5-Methyltetrahydropteroyl penta-L-glutamate) 5e-07 to 0.0002 M, concentration(Tetrahydropteroyl hexa-L-glutamate) 2e-06 to 4e-06 M, Ki(5-Methyltetrahydropteroyl penta-L-glutamate) 1.94e-06 ± 3.1e-07 M, concentration(L-Serine) 0.005 M
  - forward direction; rate law Uncompetitive substrate inhibition; recombinant; pH 8.5, 30 °C; concentration(Tetrahydropteroyl hexa-L-glutamate) 3e-07 to 0.00096 M, concentration(L-Serine) 0.0025 M, Km(Tetrahydropteroyl hexa-L-glutamate) 6.9e-07 ± 5e-08 M, kcat 3.5 ± 0.4 s^-1, Ki(Tetrahydropteroyl hexa-L-glutamate) 1.5e-05 ± 1.4e-06 M, kcat/Km(Tetrahydropteroyl hexa-L-glutamate) 5.07e+06 ± 6.9e+05 M^-1 s^-1
  - forward direction; inhibited by 5-Formyltetrahydrofolate; rate law Mixed partial inhibition; recombinant; pH 8.5, 30 °C; Ki(5-Formyltetrahydrofolate) 5.022e-05 ± 2.554e-05 M, concentration(5-Formyltetrahydrofolate) 5e-07 to 0.0002 M, concentration(Tetrahydropteroyl hexa-L-glutamate) 2e-06 to 4e-06 M, concentration(L-Serine) 0.0025 M
  - forward direction; inhibited by 5-Formyltetrahydropteroyl penta-L-glutamate; rate law Mixed partial inhibition; recombinant; pH 8.5, 30 °C; Ki(5-Formyltetrahydropteroyl penta-L-glutamate) 4.96e-06 ± 6.3e-07 M, concentration(5-Formyltetrahydropteroyl penta-L-glutamate) 5e-07 to 0.0002 M, concentration(Tetrahydropteroyl hexa-L-glutamate) 2e-06 to 4e-06 M, concentration(L-Serine) 0.0025 M

Reaction: L-Serine + Tetrahydropteroyl hexa-L-glutamate <-> H2O + Glycine + 5,10-Methylenetetrahydropteroyl hexa-L-glutamate (SABIO-RK)